Organism: Pyrococcus abyssi (strain GE5 / Orsay)

Sub-pathway: sn-glycerol 3-phosphate from glycerol
Step 1 of 1: Glycerol kinase, gene glpK (PYRAB02670), UniProt Q9V207, EC 2.7.1.30
  glycerol + ATP = sn-glycerol 3-phosphate + ADP + H(+) [RHEA:21644]
  Evidence for the pathway: by sequence model

Pathway: glycerol degradation via glycerol kinase pathway (polyol metabolism) in Pyrococcus abyssi (strain GE5 / Orsay).
